BRCC3: innate immunity interactions
Curated in InnateDB. Organism: Homo sapiens.

BRCC3 interacts with BRE (physical association). anti tag coimmunoprecipitation, embryonic kidney cell line, PMID 17353931; affinity chromatography technology, PMID 19615732; affinity chromatography technology, PMID 14636569; affinity chromatography technology, PMID 17353931; affinity chromatography technology, PMID 19261748; affinity chromatography technology, PMID 19261749; affinity chromatography technology, PMID 21282113; affinity chromatography technology, PMID 20656689
Complex of 5 interactors (physical association). anti tag coimmunoprecipitation, embryonic kidney cell line, PMID 14636569
Complex of 5 interactors (physical association). enzymatic study, PMID 14636569
Complex of 7 interactors (physical association). anti tag coimmunoprecipitation, embryonic kidney cell line, PMID 14636569